A KEGG organism pathway
Organism: Homo sapiens (human) (Eukaryotes > Animals > Mammals > Primates)

Interactions and regulation:
- Key: -> activation, -| inhibition, => induced expression, =| repressed expression, --- binding, -+- dissociation, ..> indirect effect, -/- lost interaction, ... state change.
- PRNP ... PRNP
- PRNP --- NCAM1/NCAM2; LAMC1
- PRNP -> STIP1; FYN
- PRNP -> SOD1 (indirect effect)
- PRNP -| BAX (indirect effect)
- STIP1 -> 3',5'-Cyclic AMP
- 3',5'-Cyclic AMP -> PRKACA/PRKACB/PRKACG
- PRNP --- HSPA5
- Calcium cation -> PPP3CA group (PPP3CA, PPP3CB, PPP3CC, PPP3R1, PPP3R2)
- PPP3CA group -> BAD (dephosphorylation)
- PRNP -| HSPA5
- PRNP -> RYR1/RYR2/RYR3; ITPR1/ITPR2/ITPR3 (indirect effect)
- HSPA5 -| EIF2AK3
- EIF2AK3 -> EIF2S1
- EIF2S1 -> ATF4
- ATF4 => DDIT3
- CASP12 -> CASP3
- PRNP -| CACNA1B group (CACNA1B, CACNA1C, CACNA1D, CACNA1F, CACNA1S)
- PRNP -| the complex of PSMA8 group (PSMA8, PSMA1, PSMA2, PSMA3, PSMA4, PSMA5, PSMA6, PSMA7, PSMB1, PSMB2, PSMB3, PSMB4, PSMB5, PSMB6, PSMB7) + PSMD14 group (PSMD14, ADRM1, PSMC1, PSMC2, PSMC3, PSMC4, PSMC5, PSMC6, PSMD1, PSMD2, PSMD3, PSMD4, PSMD7, PSMD8, PSMD9, PSMD11, PSMD12, PSMD13, SEM1, PSMD6)
- APAF1 -> CASP9
- CASP9 -> CASP3
- CYCS -> CASP9
- PRNP ... PRNP
- PRNP ... PRNP
- PRNP -> NOTCH1 (indirect effect)
- PRNP -> CAV1/CAV2/CAV3
- CAV1/CAV2/CAV3 -> FYN
- FYN -> PIK3CA group (PIK3CA, PIK3CB, PIK3CD, PIK3R1, PIK3R2, PIK3R3)
- PIK3CA group -> PRKCD
- PRKCD -> the complex of CYBB + CYBA + NCF1 + NCF2 + RAC1/RAC2 + NCF4
- the complex of CYBB + CYBA + NCF1 + NCF2 + RAC1/RAC2 + NCF4 -> MAPK1/MAPK3
- the complex of CYBB + CYBA + NCF1 + NCF2 + RAC1/RAC2 + NCF4 -> Hydrogen peroxide/Superoxide
- MAPK1/MAPK3 -> CREB3 group (CREB3, CREB1, ATF2, ATF6B, CREB3L4, ATF4, CREB3L2, CREB3L3, CREB3L1, CREB5)
- CREB3 group => EGR1
- EGR1 => CCL5
- PRNP -> GSK3B; CSNK2A1 group (CSNK2A1, CSNK2A2, CSNK2B, CSNK2A3)
- CSNK2A1 group -| KLC3 group (KLC3, KIF5A, KIF5B, KIF5C, KLC1, KLC2, KLC4) (phosphorylation)
- GSK3B -| KLC3 group (phosphorylation)

Genes:
- CASP12 (100506742): caspase 12 (gene/pseudogene) [K04741; EC 3.4.22.-]
- NDUFC2-KCTD14 (100532726): NDUFC2-KCTD14 readthrough [K03968]
- PPIF (10105): peptidylprolyl isomerase F [K09565; EC 5.2.1.8]
- PSMD14 (10213): proteasome 26S subunit, non-ATPase 14 [K03030]
- TUBA1B (10376): tubulin alpha 1b [K07374]
- TUBB3 (10381): tubulin beta 3 class III [K07375]
- TUBB4A (10382): tubulin beta 4A class IVa [K07375]
- TUBB4B (10383): tubulin beta 4B class IVb [K07375]
- ATP5PD (10476): ATP synthase peripheral stalk subunit d [K02138]
- CREB3 (10488): cAMP responsive element binding protein 3 [K09048]
- 107984365: cytochrome c oxidase subunit NDUFA4-like [K03948]
- STIP1 (10963): stress induced phosphoprotein 1 [K09553]
- UQCR11 (10975): ubiquinol-cytochrome c reductase, complex III subunit XI [K00420]
- P3R3URF-PIK3R3 (110117499): P3R3URF-PIK3R3 readthrough [K02649]
- ADRM1 (11047): ADRM1 26S proteasome ubiquitin receptor [K06691]
- TUBA3E (112714): tubulin alpha 3e [K07374]
- TUBA3D (113457): tubulin alpha 3d [K07374]
- GRIN3A (116443): glutamate ionotropic receptor NMDA type subunit 3A [K05213]
- GRIN3B (116444): glutamate ionotropic receptor NMDA type subunit 3B [K05214]
- COX6B2 (125965): cytochrome c oxidase subunit 6B2 [K02267]
- NDUFA11 (126328): NADH:ubiquinone oxidoreductase subunit A11 [K03956]
- COX4I1 (1327): cytochrome c oxidase subunit 4I1 [K02263]
- COX5B (1329): cytochrome c oxidase subunit 5B [K02265]
- COX6A1 (1337): cytochrome c oxidase subunit 6A1 [K02266]
- COX6A2 (1339): cytochrome c oxidase subunit 6A2 [K02266]
- COX6B1 (1340): cytochrome c oxidase subunit 6B1 [K02267]
- COX6C (1345): cytochrome c oxidase subunit 6C [K02268]
- COX7A1 (1346): cytochrome c oxidase subunit 7A1 [K02270]
- COX7A2 (1347): cytochrome c oxidase subunit 7A2 [K02270]
- COX7B (1349): cytochrome c oxidase subunit 7B [K02271]
- COX7C (1350): cytochrome c oxidase subunit 7C [K02272]
- COX8A (1351): cytochrome c oxidase subunit 8A [K02273]
- CREB1 (1385): cAMP responsive element binding protein 1 [K05870]
- ATF2 (1386): activating transcription factor 2 [K04450]
- ATF6B (1388): activating transcription factor 6 beta [K09049]
- MAPK14 (1432): mitogen-activated protein kinase 14 [K04441; EC 2.7.11.24]
- PSMA8 (143471): proteasome 20S subunit alpha 8 [K02731; EC 3.4.25.1]
- CSNK2A1 (1457): casein kinase 2 alpha 1 [K03097; EC 2.7.11.1]
- CSNK2A2 (1459): casein kinase 2 alpha 2 [K03097; EC 2.7.11.1]
- CSNK2B (1460): casein kinase 2 beta [K03115]
- KLC3 (147700): kinesin light chain 3 [K10407]
- CREB3L4 (148327): cAMP responsive element binding protein 3 like 4 [K09048]
- CYBA (1535): cytochrome b-245 alpha chain [K08009]
- CYBB (1536): cytochrome b-245 beta chain [K21421; EC 1.-.-.-]
- CYC1 (1537): cytochrome c1 [K00413]
- DDIT3 (1649): DNA damage inducible transcript 3 [K04452]
- COX7B2 (170712): cytochrome c oxidase subunit 7B2 [K02271]
- EGR1 (1958): early growth response 1 [K09203]
- EIF2S1 (1965): eukaryotic translation initiation factor 2 subunit alpha [K03237]
- TUBB (203068): tubulin beta class I [K07375]
- FYN (2534): FYN proto-oncogene, Src family tyrosine kinase [K05703; EC 2.7.10.2]
- TUBB8B (260334): tubulin beta 8B [K07375]
- UQCRQ (27089): ubiquinol-cytochrome c reductase complex III subunit VII [K00418]
- CSNK2A3 (283106): casein kinase 2 alpha 3 [K03097; EC 2.7.11.1]
- GRIN1 (2902): glutamate ionotropic receptor NMDA type subunit 1 [K05208]
- GRIN2A (2903): glutamate ionotropic receptor NMDA type subunit 2A [K05209]
- GRIN2B (2904): glutamate ionotropic receptor NMDA type subunit 2B [K05210]
- GRIN2C (2905): glutamate ionotropic receptor NMDA type subunit 2C [K05211]
- GRIN2D (2906): glutamate ionotropic receptor NMDA type subunit 2D [K05212]
- SLC25A4 (291): solute carrier family 25 member 4 [K05863]
- SLC25A5 (292): solute carrier family 25 member 5 [K05863]
- SLC25A6 (293): solute carrier family 25 member 6 [K05863]
- GSK3B (2932): glycogen synthase kinase 3 beta [K03083; EC 2.7.11.26]
- UQCR10 (29796): ubiquinol-cytochrome c reductase, complex III subunit X [K00419]
- APAF1 (317): apoptotic peptidase activating factor 1 [K02084]
- HSPA1A (3303): heat shock protein family A (Hsp70) member 1A [K03283]
- HSPA1B (3304): heat shock protein family A (Hsp70) member 1B [K03283]
- HSPA1L (3305): heat shock protein family A (Hsp70) member 1 like [K03283]
- HSPA5 (3309): heat shock protein family A (Hsp70) member 5 [K09490; EC 5.6.1.10]
- HSPA6 (3310): heat shock protein family A (Hsp70) member 6 [K03283]
- HSPA8 (3312): heat shock protein family A (Hsp70) member 8 [K03283]
- COX8C (341947): cytochrome c oxidase subunit 8C [K02273]
- TUBB8 (347688): tubulin beta 8 class VIII [K07375]
- TUBB2B (347733): tubulin beta 2B class IIb [K07375]
- IL1A (3552): interleukin 1 alpha [K04383]
- IL1B (3553): interleukin 1 beta [K04519]
- IL6 (3569): interleukin 6 [K05405]
- ITPR1 (3708): inositol 1,4,5-trisphosphate receptor type 1 [K04958]
- ITPR2 (3709): inositol 1,4,5-trisphosphate receptor type 2 [K04959]
- ITPR3 (3710): inositol 1,4,5-trisphosphate receptor type 3 [K04960]
- NDUFS7 (374291): NADH:ubiquinone oxidoreductase core subunit S7 [K03940; EC 7.1.1.2]
- KIF5A (3798): kinesin family member 5A [K10396; EC 5.6.1.3]
- KIF5B (3799): kinesin family member 5B [K10396; EC 5.6.1.3]
- KIF5C (3800): kinesin family member 5C [K10396; EC 5.6.1.3]
- KLC1 (3831): kinesin light chain 1 [K10407]
- LAMC1 (3915): laminin subunit gamma 1 [K05635]
- UQCRHL (440567): ubiquinol-cytochrome c reductase hinge protein like [K00416]
- MT-ATP6 (4508): ATP synthase F0 subunit 6 [K02126]
- MT-ATP8 (4509): ATP synthase F0 subunit 8 [K02125]
- MT-CO1 (4512): cytochrome c oxidase subunit I [K02256; EC 7.1.1.9]
- MT-CO2 (4513): cytochrome c oxidase subunit II [K02261]
- MT-CO3 (4514): cytochrome c oxidase subunit III [K02262]
- MT-CYB (4519): cytochrome b [K00412]
- MT-ND1 (4535): NADH dehydrogenase subunit 1 [K03878; EC 7.1.1.2]
- MT-ND2 (4536): NADH dehydrogenase subunit 2 [K03879; EC 7.1.1.2]
- MT-ND3 (4537): NADH dehydrogenase subunit 3 [K03880; EC 7.1.1.2]
- MT-ND4 (4538): NADH dehydrogenase subunit 4 [K03881; EC 7.1.1.2]
- MT-ND4L (4539): NADH dehydrogenase subunit 4L [K03882; EC 7.1.1.2]
- MT-ND5 (4540): NADH dehydrogenase subunit 5 [K03883; EC 7.1.1.2]
- MT-ND6 (4541): NADH dehydrogenase subunit 6 [K03884; EC 7.1.1.2]
- ATF4 (468): activating transcription factor 4 [K04374]
- NCAM1 (4684): neural cell adhesion molecule 1 [K06491]
- NCAM2 (4685): neural cell adhesion molecule 2 [K06491]
- NCF2 (4688): neutrophil cytosolic factor 2 [K08010]
- NCF4 (4689): neutrophil cytosolic factor 4 [K08012]
- NDUFA1 (4694): NADH:ubiquinone oxidoreductase subunit A1 [K03945]
- NDUFA2 (4695): NADH:ubiquinone oxidoreductase subunit A2 [K03946]
- NDUFA3 (4696): NADH:ubiquinone oxidoreductase subunit A3 [K03947]
- COXFA4 (4697): cytochrome c oxidase associated subunit FA4 [K03948]
- NDUFA5 (4698): NADH:ubiquinone oxidoreductase subunit A5 [K03949]
- NDUFA6 (4700): NADH:ubiquinone oxidoreductase subunit A6 [K03950]
- NDUFA7 (4701): NADH:ubiquinone oxidoreductase subunit A7 [K03951]
- NDUFA8 (4702): NADH:ubiquinone oxidoreductase subunit A8 [K03952]
- NDUFA9 (4704): NADH:ubiquinone oxidoreductase subunit A9 [K03953]
- NDUFA10 (4705): NADH:ubiquinone oxidoreductase subunit A10 [K03954]
- NDUFAB1 (4706): NADH:ubiquinone oxidoreductase subunit AB1 [K03955]
- NDUFB1 (4707): NADH:ubiquinone oxidoreductase subunit B1 [K03957]
- NDUFB2 (4708): NADH:ubiquinone oxidoreductase subunit B2 [K03958]
- NDUFB3 (4709): NADH:ubiquinone oxidoreductase subunit B3 [K03959]
- NDUFB4 (4710): NADH:ubiquinone oxidoreductase subunit B4 [K03960]
- NDUFB5 (4711): NADH:ubiquinone oxidoreductase subunit B5 [K03961]
- NDUFB6 (4712): NADH:ubiquinone oxidoreductase subunit B6 [K03962]
- NDUFB7 (4713): NADH:ubiquinone oxidoreductase subunit B7 [K03963]
- NDUFB8 (4714): NADH:ubiquinone oxidoreductase subunit B8 [K03964]
- NDUFB9 (4715): NADH:ubiquinone oxidoreductase subunit B9 [K03965]
- NDUFB10 (4716): NADH:ubiquinone oxidoreductase subunit B10 [K03966]
- NDUFC1 (4717): NADH:ubiquinone oxidoreductase subunit C1 [K03967]
- NDUFC2 (4718): NADH:ubiquinone oxidoreductase subunit C2 [K03968]
- NDUFS1 (4719): NADH:ubiquinone oxidoreductase core subunit S1 [K03934; EC 7.1.1.2]
- NDUFS2 (4720): NADH:ubiquinone oxidoreductase core subunit S2 [K03935; EC 7.1.1.2]
- NDUFS3 (4722): NADH:ubiquinone oxidoreductase core subunit S3 [K03936; EC 7.1.1.2]
- NDUFV1 (4723): NADH:ubiquinone oxidoreductase core subunit V1 [K03942; EC 7.1.1.2]
- NDUFS4 (4724): NADH:ubiquinone oxidoreductase subunit S4 [K03937]
- NDUFS5 (4725): NADH:ubiquinone oxidoreductase subunit S5 [K03938]
- NDUFS6 (4726): NADH:ubiquinone oxidoreductase subunit S6 [K03939]
- NDUFS8 (4728): NADH:ubiquinone oxidoreductase core subunit S8 [K03941; EC 7.1.1.2]
- NDUFV2 (4729): NADH:ubiquinone oxidoreductase core subunit V2 [K03943; EC 7.1.1.2]
- NDUFV3 (4731): NADH:ubiquinone oxidoreductase subunit V3 [K03944]
- NOTCH1 (4851): notch receptor 1 [K02599]
- ATP5F1A (498): ATP synthase F1 subunit alpha [K02132]
- ATP5F1B (506): ATP synthase F1 subunit beta [K02133; EC 7.1.2.2]
- ATP5F1C (509): ATP synthase F1 subunit gamma [K02136]
- NDUFA13 (51079): NADH:ubiquinone oxidoreductase subunit A13 [K11353]
- ATP5F1D (513): ATP synthase F1 subunit delta [K02134]
- ATP5F1E (514): ATP synthase F1 subunit epsilon [K02135]
- ATP5PB (515): ATP synthase peripheral stalk-membrane subunit b [K02127]
- ATP5MC1 (516): ATP synthase membrane subunit c locus 1 [K02128]
- ATP5MC2 (517): ATP synthase membrane subunit c locus 2 [K02128]
- ATP5MC3 (518): ATP synthase membrane subunit c locus 3 [K02128]
- TUBA8 (51807): tubulin alpha 8 [K07374]
- ATP5PF (522): ATP synthase peripheral stalk subunit F6 [K02131]
- PIK3CA (5290): phosphatidylinositol-4,5-bisphosphate 3-kinase catalytic subunit alpha [K00922; EC 2.7.1.153]
- PIK3CB (5291): phosphatidylinositol-4,5-bisphosphate 3-kinase catalytic subunit beta [K00922; EC 2.7.1.153]
- PIK3CD (5293): phosphatidylinositol-4,5-bisphosphate 3-kinase catalytic subunit delta [K00922; EC 2.7.1.153]
- PIK3R1 (5295): phosphoinositide-3-kinase regulatory subunit 1 [K02649]
- PIK3R2 (5296): phosphoinositide-3-kinase regulatory subunit 2 [K02649]
- ATP5PO (539): ATP synthase peripheral stalk subunit OSCP [K02137]
- CYCS (54205): cytochrome c, somatic [K08738]
- NDUFB11 (54539): NADH:ubiquinone oxidoreductase subunit B11 [K11351]
- PPP3CA (5530): protein phosphatase 3 catalytic subunit alpha [K04348; EC 3.1.3.16]
- PPP3CB (5532): protein phosphatase 3 catalytic subunit beta [K04348; EC 3.1.3.16]
- PPP3CC (5533): protein phosphatase 3 catalytic subunit gamma [K04348; EC 3.1.3.16]
- PPP3R1 (5534): protein phosphatase 3 regulatory subunit B, alpha [K06268]
- PPP3R2 (5535): protein phosphatase 3 regulatory subunit B, beta [K06268]
- PRKACA (5566): protein kinase cAMP-activated catalytic subunit alpha [K04345; EC 2.7.11.11]
- PRKACB (5567): protein kinase cAMP-activated catalytic subunit beta [K04345; EC 2.7.11.11]
- PRKACG (5568): protein kinase cAMP-activated catalytic subunit gamma [K04345; EC 2.7.11.11]
- PRKCD (5580): protein kinase C delta [K06068; EC 2.7.11.13]
- MAPK1 (5594): mitogen-activated protein kinase 1 [K04371; EC 2.7.11.24]
- MAPK3 (5595): mitogen-activated protein kinase 3 [K04371; EC 2.7.11.24]
- NDUFA12 (55967): NADH:ubiquinone oxidoreductase subunit A12 [K11352]
- MAPK8 (5599): mitogen-activated protein kinase 8 [K04440; EC 2.7.11.24]
- MAPK11 (5600): mitogen-activated protein kinase 11 [K04441; EC 2.7.11.24]
- MAPK9 (5601): mitogen-activated protein kinase 9 [K04440; EC 2.7.11.24]
- MAPK10 (5602): mitogen-activated protein kinase 10 [K04440; EC 2.7.11.24]
- MAPK13 (5603): mitogen-activated protein kinase 13 [K04441; EC 2.7.11.24]
- PRNP (5621): prion protein (Kanno blood group) [K05634]
- PSMA1 (5682): proteasome 20S subunit alpha 1 [K02725; EC 3.4.25.1]
- PSMA2 (5683): proteasome 20S subunit alpha 2 [K02726; EC 3.4.25.1]
- PSMA3 (5684): proteasome 20S subunit alpha 3 [K02727; EC 3.4.25.1]
- PSMA4 (5685): proteasome 20S subunit alpha 4 [K02728; EC 3.4.25.1]
- PSMA5 (5686): proteasome 20S subunit alpha 5 [K02729; EC 3.4.25.1]
- PSMA6 (5687): proteasome 20S subunit alpha 6 [K02730; EC 3.4.25.1]
- PSMA7 (5688): proteasome 20S subunit alpha 7 [K02731; EC 3.4.25.1]
- PSMB1 (5689): proteasome 20S subunit beta 1 [K02732; EC 3.4.25.1]
- PSMB2 (5690): proteasome 20S subunit beta 2 [K02734; EC 3.4.25.1]
- COXFA4L2 (56901): cytochrome c oxidase hypoxia associated subunit FA4L2 [K03948]
- PSMB3 (5691): proteasome 20S subunit beta 3 [K02735; EC 3.4.25.1]
- PSMB4 (5692): proteasome 20S subunit beta 4 [K02736; EC 3.4.25.1]
- PSMB5 (5693): proteasome 20S subunit beta 5 [K02737; EC 3.4.25.1]
- PSMB6 (5694): proteasome 20S subunit beta 6 [K02738; EC 3.4.25.1]
- PSMB7 (5695): proteasome 20S subunit beta 7 [K02739; EC 3.4.25.1]
- PSMC1 (5700): proteasome 26S subunit, ATPase 1 [K03062]
- PSMC2 (5701): proteasome 26S subunit, ATPase 2 [K03061]
- PSMC3 (5702): proteasome 26S subunit, ATPase 3 [K03065]
- PSMC4 (5704): proteasome 26S subunit, ATPase 4 [K03063]
- PSMC5 (5705): proteasome 26S subunit, ATPase 5 [K03066]
- PSMC6 (5706): proteasome 26S subunit, ATPase 6 [K03064]
- PSMD1 (5707): proteasome 26S subunit, non-ATPase 1 [K03032]
- PSMD2 (5708): proteasome 26S subunit ubiquitin receptor, non-ATPase 2 [K03028]
- PSMD3 (5709): proteasome 26S subunit, non-ATPase 3 [K03033]
- PSMD4 (5710): proteasome 26S subunit ubiquitin receptor, non-ATPase 4 [K03029]
- PSMD7 (5713): proteasome 26S subunit, non-ATPase 7 [K03038]
- PSMD8 (5714): proteasome 26S subunit, non-ATPase 8 [K03031]
- PSMD9 (5715): proteasome 26S subunit, non-ATPase 9 [K06693]
- PSMD11 (5717): proteasome 26S subunit, non-ATPase 11 [K03036]
- PSMD12 (5718): proteasome 26S subunit, non-ATPase 12 [K03035]
- PSMD13 (5719): proteasome 26S subunit, non-ATPase 13 [K03039]
- BAD (572): BCL2 associated agonist of cell death [K02158]
- BAX (581): BCL2 associated X, apoptosis regulator [K02159]
- RAC1 (5879): Rac family small GTPase 1 [K04392]
- RAC2 (5880): Rac family small GTPase 2 [K07860]
- RYR1 (6261): ryanodine receptor 1 [K04961]
- RYR2 (6262): ryanodine receptor 2 [K04962]
- RYR3 (6263): ryanodine receptor 3 [K04963]
- MAPK12 (6300): mitogen-activated protein kinase 12 [K04441; EC 2.7.11.24]
- CCL5 (6352): C-C motif chemokine ligand 5 [K12499]
- SDHA (6389): succinate dehydrogenase complex flavoprotein subunit A [K00234; EC 1.3.5.1]
- SDHB (6390): succinate dehydrogenase complex iron sulfur subunit B [K00235; EC 1.3.5.1]
- SDHC (6391): succinate dehydrogenase complex subunit C [K00236]
- SDHD (6392): succinate dehydrogenase complex subunit D [K00237]
- CREB3L2 (64764): cAMP responsive element binding protein 3 like 2 [K09048]
- KLC2 (64837): kinesin light chain 2 [K10407]
- NCF1 (653361): neutrophil cytosolic factor 1 [K08011]
- SOD1 (6647): superoxide dismutase 1 [K04565; EC 1.15.1.1]
- C1QA (712): complement C1q A chain [K03986]
- TNF (7124): tumor necrosis factor [K03156]
- C1QB (713): complement C1q B chain [K03987]
- C1QC (714): complement C1q C chain [K03988]
- C5 (727): complement C5 [K03994]
- TUBA4A (7277): tubulin alpha 4a [K07374]
- TUBA3C (7278): tubulin alpha 3c [K07374]
- TUBB2A (7280): tubulin beta 2A class IIa [K07375]
- C6 (729): complement C6 [K03995]
- C7 (730): complement C7 [K03996]
- C8A (731): complement C8 alpha chain [K03997]
- C8B (732): complement C8 beta chain [K03998]
- C8G (733): complement C8 gamma chain [K03999]
- C9 (735): complement C9 [K04000]
- UQCRB (7381): ubiquinol-cytochrome c reductase binding protein [K00417]
- UQCRC1 (7384): ubiquinol-cytochrome c reductase core protein 1 [K00414]
- UQCRC2 (7385): ubiquinol-cytochrome c reductase core protein 2 [K00415]
- UQCRFS1 (7386): ubiquinol-cytochrome c reductase, Rieske iron-sulfur polypeptide 1 [K00411; EC 7.1.1.8]
- UQCRH (7388): ubiquinol-cytochrome c reductase hinge protein [K00416]
- VDAC1 (7416): voltage dependent anion channel 1 [K05862]
- VDAC2 (7417): voltage dependent anion channel 2 [K15040]
- VDAC3 (7419): voltage dependent anion channel 3 [K15041]
- CACNA1B (774): calcium voltage-gated channel subunit alpha1 B [K04849]
- CACNA1C (775): calcium voltage-gated channel subunit alpha1 C [K04850]
- CACNA1D (776): calcium voltage-gated channel subunit alpha1 D [K04851]
- CACNA1F (778): calcium voltage-gated channel subunit alpha1 F [K04853]
- CACNA1S (779): calcium voltage-gated channel subunit alpha1 S [K04857]
- TUBA1A (7846): tubulin alpha 1a [K07374]
- SEM1 (7979): SEM1 26S proteasome subunit [K10881]
- TUBAL3 (79861): tubulin alpha like 3 [K07374]
- TUBA4B (80086): tubulin alpha 4b [K07374]
- TUBB1 (81027): tubulin beta 1 class VI [K07375]
- SLC25A31 (83447): solute carrier family 25 member 31 [K05863]
- CASP3 (836): caspase 3 [K02187; EC 3.4.22.56]
- CASP9 (842): caspase 9 [K04399; EC 3.4.22.62]
- TUBB6 (84617): tubulin beta 6 class V [K07375]
- CREB3L3 (84699): cAMP responsive element binding protein 3 like 3 [K09048]
- COX4I2 (84701): cytochrome c oxidase subunit 4I2 [K02263]
- TUBA1C (84790): tubulin alpha 1c [K07374]
- PIK3R3 (8503): phosphoinositide-3-kinase regulatory subunit 3 [K02649]
- CAV1 (857): caveolin 1 [K06278]
- CAV2 (858): caveolin 2 [K12958]
- CAV3 (859): caveolin 3 [K12959]
- KLC4 (89953): kinesin light chain 4 [K10407]
- MCU (90550): mitochondrial calcium uniporter [K20858]
- CREB3L1 (90993): cAMP responsive element binding protein 3 like 1 [K09048]
- COX7A2L (9167): cytochrome c oxidase subunit 7A2 like [K02270]
- COX5A (9377): cytochrome c oxidase subunit 5A [K02264]
- EIF2AK3 (9451): eukaryotic translation initiation factor 2 alpha kinase 3 [K08860; EC 2.7.11.1]
- CREB5 (9586): cAMP responsive element binding protein 5 [K09047]
- PSMD6 (9861): proteasome 26S subunit, non-ATPase 6 [K03037]

Compounds on the reference map, across all species:
Hydrogen peroxide; Calcium cation; 3',5'-Cyclic AMP; Superoxide; Corticosterone

The pathway described above: Prion disease - Homo sapiens (human)
KEGG pathway hsa05020
Class: Human Diseases > Neurodegenerative disease

Prion diseases, also termed transmissible spongiform encephalopathies (TSEs), are a group of fatal neurodegenerative diseases that affect humans and a number of other animal species. The etiology of these diseases is thought to be associated with the conversion of a normal protein, PrPC, into an infectious, pathogenic form, PrPSc. The conversion is induced by prion infections (for example, variant Creutzfeldt-Jakob disease (vCJD), iatrogenic CJD, Kuru), mutations (familial CJD, Gerstmann-Straussler-Scheinker syndrome, fatal familial insomnia (FFI)) or unknown factors (sporadic CJD (sCJD)), and is thought to occur after PrPC has reached the plasma membrane or is re-internalized for degradation. The PrPSc form shows greater protease resistance than PrPC and accumulates in affected individuals, often in the form of extracellular plaques. Pathways that may lead to neuronal death comprise oxidative stress, regulated activation of complement, ubiquitin-proteasome and endosomal-lysosomal systems, synaptic alterations and dendritic atrophy, corticosteroid response, and endoplasmic reticulum stress. In addition, the conformational transition could lead to the lost of a beneficial activity of the natively folded protein, PrPC.

Network elements:
- Scrapie conformation PrPSc to 26S proteasome-mediated protein degradation (N01197): PRNP* -| 26S
- Scrapie conformation PrPSc to PERK-ATF4 signaling pathway (N01198): PRNP* -| BIP -| EIF2AK3 -> EIF2S1 -> ATF4 => DDIT3
- Scrapie conformation PrPSc to mGluR5-Ca2+ -apoptotic pathway (N01199): PRNP* -> (RYR,ITPR) -> Ca2+ -- MCU -> Ca2+(mito) -- MPTP -> CYCS == APAF1 -> CASP9 -> CASP3
- Scrapie conformation PrPSc to transport of calcium (N01200): PRNP* -> NMDAR -> Ca2+ -- MCU -> Ca2+(mito) -- MPTP -> CYCS == APAF1 -> CASP9 -> CASP3
- Scrapie conformation PrPSc to VGCC-Ca2+ -apoptotic pathway (N01201): PRNP* -| VGCC(N,L-type) -> Ca2+
- Oligomeric conformation PrPc to anterograde axonal transport (N01202): PRNP* -> (GSK3B,CK2) -| (KIF5+KLC)
- Scrapie conformation PrPSc to Notch singling pathway (N01203): PRNP* -> NOTCH1
- Scrapie conformation PrPSc to PRNP-PI3K-NOX2 signaling pathway (N01205): PRNP* -> CAV -> FYN -> PI3K -> PRKCD -> NOX2 -> ROS

Diseases:
- Prion disease (H00061)

Related pathways:
- Oxidative phosphorylation; Proteasome; Calcium signaling pathway; Autophagy - animal; Protein processing in endoplasmic reticulum; Lysosome; Endocytosis; Apoptosis; Notch signaling pathway; Complement and coagulation cascades; TNF signaling pathway

References:
- Saa P et al. Mechanisms of prion-induced neurodegeneration. Expert Rev Mol Med 18:e5 (2016) doi:10.1017/erm.2016.8
- Goold R et al. Prion degradation pathways: Potential for therapeutic intervention. Mol Cell Neurosci 66:12-20 (2015) doi:10.1016/j.mcn.2014.12.009
- Soto C and Satani N. The intricate mechanisms of neurodegeneration in prion diseases. Trends Mol Med 17:14-24 (2011) doi:10.1016/j.molmed.2010.09.001
- Mays CE and Soto C. The stress of prion disease. Brain Res 1648:553-560 (2016) doi:10.1016/j.brainres.2016.04.009
- Jones E and Mead S. Genetic risk factors for Creutzfeldt-Jakob disease. Neurobiol Dis 142:104973 (2020) doi:10.1016/j.nbd.2020.104973
- Kovacs GG and Budka H. Prion diseases: from protein to cell pathology. Am J Pathol 172:555-65 (2008) doi:10.2353/ajpath.2008.070442
- Campana V et al. The highways and byways of prion protein trafficking. Trends Cell Biol 15:102-11 (2005) doi:10.1016/j.tcb.2004.12.002
- Caughey B and Baron GS. Prions and their partners in crime. Nature 443:803-10 (2006) doi:10.1038/nature05294
- Chiesa R and Harris DA. Prion diseases: what is the neurotoxic molecule? Neurobiol Dis 8:743-63 (2001) doi:10.1006/nbdi.2001.0433
- Fasano C et al. Prions: protein only or something more? Overview of potential prion cofactors. J Mol Neurosci 29:195-214 (2006) doi:10.1385/JMN:29:3:195
- Roucou X et al. Neuroprotective functions of prion protein. J Neurosci Res 75:153-61 (2004) doi:10.1002/jnr.10864
- Harris DA. Cellular biology of prion diseases. Clin Microbiol Rev 12:429-44 (1999)
- Novakofski J et al. Prion biology relevant to bovine spongiform encephalopathy. J Anim Sci 83:1455-76 (2005) doi:10.2527/2005.8361455x
- Peggion C et al. Almost a century of prion protein(s): From pathology to physiology, and back to pathology. Biochem Biophys Res Commun 483:1148-1155 (2017) doi:10.1016/j.bbrc.2016.07.118
- Ryskalin L et al. Prion Protein in Glioblastoma Multiforme. Int J Mol Sci 20:E5107 (2019) doi:10.3390/ijms20205107
- Ureshino RP et al. The Interplay between Ca(2+) Signaling Pathways and Neurodegeneration. Int J Mol Sci 20:E6004 (2019) doi:10.3390/ijms20236004
- Meneghetti E et al. Prions Strongly Reduce NMDA Receptor S-Nitrosylation Levels at Pre-symptomatic and Terminal Stages of Prion Diseases. Mol Neurobiol 56:6035-6045 (2019) doi:10.1007/s12035-019-1505-6
- Song Z et al. Molecular mechanisms of neurodegeneration mediated by dysfunctional subcellular organelles in transmissible spongiform encephalopathies. Acta Biochim Biophys Sin (Shanghai) 45:452-64 (2013) doi:10.1093/abbs/gmt014
- Halliday M et al. Fine-tuning PERK signaling for neuroprotection. J Neurochem 142:812-826 (2017) doi:10.1111/jnc.14112
- Hughes D and Halliday M. What Is Our Current Understanding of PrP(Sc)-Associated Neurotoxicity and Its Molecular Underpinnings? Pathogens 6:63 (2017) doi:10.3390/pathogens6040063
- Hetz C and Mollereau B. Disturbance of endoplasmic reticulum proteostasis in neurodegenerative diseases. Nat Rev Neurosci 15:233-49 (2014) doi:10.1038/nrn3689
- Hughes D and Mallucci GR. The unfolded protein response in neurodegenerative disorders - therapeutic modulation of the PERK pathway. FEBS J 286:342-355 (2019) doi:10.1111/febs.14422
- Doyle KM et al. Unfolded proteins and endoplasmic reticulum stress in neurodegenerative disorders. J Cell Mol Med 15:2025-39 (2011) doi:10.1111/j.1582-4934.2011.01374.x
- Ferreiro E et al. The release of calcium from the endoplasmic reticulum induced by amyloid-beta and prion peptides activates the mitochondrial apoptotic pathway. Neurobiol Dis 30:331-42 (2008) doi:10.1016/j.nbd.2008.02.003
- Ferreiro E et al. An endoplasmic-reticulum-specific apoptotic pathway is involved in prion and amyloid-beta peptides neurotoxicity. Neurobiol Dis 23:669-78 (2006) doi:10.1016/j.nbd.2006.05.011
- Torres M et al. Abnormal calcium homeostasis and protein folding stress at the ER: A common factor in familial and infectious prion disorders. Commun Integr Biol 4:258-61 (2011) doi:10.4161/cib.4.3.15019
- Ciechanover A and Kwon YT. Degradation of misfolded proteins in neurodegenerative diseases: therapeutic targets and strategies. Exp Mol Med 47:e147 (2015) doi:10.1038/emm.2014.117
- Kristiansen M et al. Disease-associated prion protein oligomers inhibit the 26S proteasome. Mol Cell 26:175-88 (2007) doi:10.1016/j.molcel.2007.04.001
- Wang HG et al. Ca2+-induced apoptosis through calcineurin dephosphorylation of BAD. Science 284:339-43 (1999) doi:10.1126/science.284.5412.339
- Hetz C et al. Caspase-12 and endoplasmic reticulum stress mediate neurotoxicity of pathological prion protein. EMBO J 22:5435-45 (2003) doi:10.1093/emboj/cdg537
- Zamponi E and Pigino GF. Protein Misfolding, Signaling Abnormalities and Altered Fast Axonal Transport: Implications for Alzheimer and Prion Diseases. Front Cell Neurosci 13:350 (2019) doi:10.3389/fncel.2019.00350
- Zamponi E et al. Prion protein inhibits fast axonal transport through a mechanism involving casein kinase 2. PLoS One 12:e0188340 (2017) doi:10.1371/journal.pone.0188340
- Schneider B et al. Understanding the neurospecificity of Prion protein signaling. Front Biosci (Landmark Ed) 16:169-86 (2011) doi:10.2741/3682
- Didonna A. Prion protein and its role in signal transduction. Cell Mol Biol Lett 18:209-30 (2013) doi:10.2478/s11658-013-0085-0
- Shah SZA et al. The Role of Unfolded Protein Response and Mitogen-Activated Protein Kinase Signaling in Neurodegenerative Diseases with Special Focus on Prion Diseases. Front Aging Neurosci 9:120 (2017) doi:10.3389/fnagi.2017.00120
- Marella M et al. Pathological prion protein exposure switches on neuronal mitogen-activated protein kinase pathway resulting in microglia recruitment. J Biol Chem 280:1529-34 (2005) doi:10.1074/jbc.M410966200
- Ishikura N et al. Notch-1 activation and dendritic atrophy in prion disease. Proc Natl Acad Sci U S A 102:886-91 (2005) doi:10.1073/pnas.0408612101
- Dearmond SJ and Bajsarowicz K. PrPSc accumulation in neuronal plasma membranes links Notch-1 activation to dendritic degeneration in prion diseases. Mol Neurodegener 5:6 (2010) doi:10.1186/1750-1326-5-6
- Hirsch TZ et al. Epigenetic Control of the Notch and Eph Signaling Pathways by the Prion Protein: Implications for Prion Diseases. Mol Neurobiol 56:2159-2173 (2019) doi:10.1007/s12035-018-1193-7
- Aguzzi A and Zhu C. Microglia in prion diseases. J Clin Invest 127:3230-3239 (2017) doi:10.1172/JCI90605
- Mabbott NA. The complement system in prion diseases. Curr Opin Immunol 16:587-93 (2004) doi:10.1016/j.coi.2004.07.002
- Mallucci G and Collinge J. Rational targeting for prion therapeutics. Nat Rev Neurosci 6:23-34 (2005) doi:10.1038/nrn1584
